Succinylcholine
Homo sapiens, Comparative Toxicogenomics Database, MeSH D013390

Succinylcholine results in increased secretion of protein:
- MB (PMID 8217179)

Interactions in context:
- BCHE affects the susceptibility to Succinylcholine (PMID 16884476, 18399847)
- BCHE gene mutant form affects the susceptibility to Succinylcholine (PMID 18075469)
- BCHE gene mutant form results in increased susceptibility to Succinylcholine (PMID 1147298, 1218179, 12881446)
- BCHE gene polymorphism affects the susceptibility to Succinylcholine (PMID 16788378, 9110359)
- BCHE gene polymorphism results in increased susceptibility to Succinylcholine (PMID 6465587, 7294376)
- BCHE protein affects the susceptibility to Succinylcholine (PMID 15688329)
- BCHE protein mutant form affects the hydrolysis of Succinylcholine (PMID 18555211)
- BCHE protein mutant form results in decreased hydrolysis of Succinylcholine (PMID 4985882)
- BCHE protein mutant form results in increased susceptibility to Succinylcholine (PMID 1058931, 1218148, 1734774)
- BCHE protein results in decreased abundance of Succinylcholine (PMID 5412891)
- BCHE protein results in increased hydrolysis of Succinylcholine (PMID 18555211, 4985882, 4998912)
- BCHE protein results in increased metabolism of Succinylcholine (PMID 12190811, 21228368, 2249680)
- [Dichlorvos results in decreased activity of BCHE protein] which results in increased susceptibility to Succinylcholine (PMID 12190811)
- Insecticides inhibits the reaction [BCHE protein results in increased metabolism of Succinylcholine] (PMID 12190811)
- Organophosphorus Compounds inhibits the reaction [BCHE protein results in increased metabolism of Succinylcholine] (PMID 12190811, 2432808)
- Succinylcholine inhibits the reaction [BCHE protein results in increased hydrolysis of butyrylcholine] (PMID 4985882)
- Succinylcholine inhibits the reaction [epibatidine binds to [CHRNA4 protein binds to CHRNB2 protein]] (PMID 14645658)

Effects on cell and tissue processes:
- Succinylcholine results in increased histamine secretion mediated by immunoglobulin, in Plasma (PMID 1377455)
